Left side:
- O-acetylandilesin A: CHEBI:232445; formula C27H34O7, charge 0; SMILES CC(=O)O[C@@H]1[C@@H]2C(=O)OC[C@@]23[C@]24CC[C@H]5C(C)(C)OC(=O)C=C[C@]5(C)[C@@H]2C[C@@]3(C)C(=O)[C@@]1(C)C4
Right side:
- andilesin B: CHEBI:223328; formula C25H30O5, charge 0; SMILES CC12C=C3C(=O)OCC34C(C)(CC3C5(C)C=CC(=O)OC(C)(C)C5CCC34C1)C2=O
- acetate: CHEBI:30089; formula C2H3O2, charge -1; SMILES CC(=O)[O-]
- H(+) [hydron]: CHEBI:15378; formula H, charge 1; SMILES [H+]
Reaction SMILES (left to right): [H][C@@]12C[C@@]3(C)C(=O)[C@@]4(C)C[C@]1(CC[C@@]1([H])C(C)(C)OC(=O)/C=C\[C@]21C)[C@@]31COC(=O)[C@H]1[C@H]4OC(C)=O>>[H]C12CCC34CC5(C)/C=C6/C(=O)OCC63C(C)(CC4([H])C1(C)/C=C\C(=O)OC2(C)C)C5=O.CC(=O)[O-].[H+]
Status: approved, chemically balanced.

Literature: PMID:25216349

These participants make up RHEA:82651: O-acetylandilesin A = andilesin B + acetate + H(+)
Cross-references: MetaCyc RXN-16091
Comment: This reaction can occur spontaneously.
